D-mannose degradation I

Organism: Arabidopsis thaliana
Source: AraCyc PMN 17

Reaction steps:
1. an [HPr protein]-Nπ-phospho-L-histidine [in] + D-mannopyranose [out] => D-mannopyranose 6-phosphate [in] + an [HPr]-L-histidine [in] (EC 2.7.1.191; TRANS-RXN-165)
   no enzyme is linked to this step in the database
2. D-mannopyranose 6-phosphate <=> β-D-fructofuranose 6-phosphate (EC 5.3.1.8; MANNPISOM-RXN)
   enzyme: mannose-6-phosphate isomerase, encoded by AT1G67070, AT3G02570

Genes (2): DIN9, MEE31

Identifier: MANNCAT-PWY
Pathway class: D-Mannose-Degradation
Linked pathways: β-D-fructofuranose 6-phosphate -> glycolysis I (from glucose 6-phosphate)
References: PMID 18755683

Summary:
Supporting evidence for this pathway in Arabidopsis thaliana col: This pathway is on the list of Accept-If-Predicted Pathways (AIPP) generated for the COMET project, which includes pathways that are present widely throughout the plant kingdom. The AIPP list contains pathways that are automatically accepted if they are predicted for any plant species database. However, AIPP pathways are not automatically imported into databases if they are not predicted by the Pathologic program. Summary from MetaCyc: This pathway describes the degradation of D-mannose in organisms that transport it into the cell via an [HPr protein]-Nπ-phospho-L-histidine [in] + D-mannopyranose [out] => D-mannopyranose 6-phosphate [in] + an [HPr]-L-histidine [in] - a phosphotransferase system (PTS), so that the first intracellular species is D-mannopyranose 6-phosphate. In Escherichia coli, which possesses such a transfer system, D-mannose can serve as a total source of carbon and energy for growth. EC 5.3.1.8, convertes D-mannopyranose 6-phosphate to β-D-fructofuranose 6-phosphate, which is fed into glycolysis. Thus mannose can feed into the pathways of central metabolism to satisfy the cell's need for precursor metabolites, reducing power, and metabolic energy.
